Reactions and enzymes of one metabolic pathway
1. ATP + D-tagatose 6-phosphate = ADP + D-tagatose 1,6-bisphosphate
   enzyme: 6-phosphofructokinase (EC 2.7.1.11) [Homo sapiens PFKL, PFKM, PFKP; Mus musculus Pfkl, Pfkm, Pfkp; Saccharomyces cerevisiae S288C PFK1, PFK2; Escherichia coli K-12 pfkA, pfkB; Arabidopsis thaliana PFK1, PFK2, PFK3, PFK4, PFK5, PFK6, PFK7; Bacillus subtilis subsp. subtilis str. 168 pfkA]; tagatose-6-phosphate kinase (EC 2.7.1.144); 1-phosphofructokinase (EC 2.7.1.56) [Escherichia coli K-12 fruK; Bacillus subtilis subsp. subtilis str. 168 fruK]
   note: natural substrates
   ids: KEGG R03236; MetaCyc TAGAKIN-RXN; SABIO-RK 3059; BRENDA BR47754
2. D-tagatofuranose 6-phosphate = keto-D-tagatose 6-phosphate
   enzyme: no enzyme assigned
   note: natural substrates
   ids: MetaCyc RXN-16992
3. [HPr protein]-Npi-phospho-L-histidine + galactitol = galactitol 1-phosphate + [HPr]-L-histidine
   enzyme: protein-Npi-phosphohistidine-galactitol phosphotransferase (EC 2.7.1.200) [Escherichia coli K-12 gatB]
   note: natural substrates, protein
   ids: MetaCyc TRANS-RXN-161
4. D-tagatose 1,6-bisphosphate = glycerone phosphate + D-glyceraldehyde 3-phosphate
   enzyme: fructose-bisphosphate aldolase (EC 4.1.2.13) [Homo sapiens ALDOA, ALDOB, ALDOC; Mus musculus Aldoa, Aldob, Aldoc; Saccharomyces cerevisiae S288C FBA1; Escherichia coli K-12 fbaB, fbaA; Arabidopsis thaliana FBA4, FBA5, FBA6, FBA7, FBA8, FBA1, FBA2, FBA3; Bacillus subtilis subsp. subtilis str. 168 fbaA]; tagatose-bisphosphate aldolase (EC 4.1.2.40) [Escherichia coli K-12 gatY, kbaY]
   note: natural substrates
   ids: KEGG R01069; MetaCyc TAGAALDOL-RXN; SABIO-RK 1339; BRENDA BR372
5. galactitol 1-phosphate + NAD+ = keto-D-tagatose 6-phosphate + NADH + H+
   enzyme: galactitol-1-phosphate 5-dehydrogenase (EC 1.1.1.251) [Escherichia coli K-12 gatD]
   note: natural substrates
   ids: MetaCyc 1.1.1.251-RXN
Gene names in square brackets are Swiss-Prot proteins with that EC number.

Pathway: galactitol degradation (MetaCyc pathway; reactions matched in BKMS-react)